MNXR172948: isocitrate dehydrogenase (NADP(+))

Reaction: Enzyme-inhibitor complex (MNXM1099741) = IDH1 (MNXM1100238) + AGI-5198 (MNXM819789)
Not balanced or not checked.
Compounds:
- Enzyme-inhibitor complex (MNXM1099741; sabiorkM:30233)
- IDH1 (MNXM1100238; sabiorkM:31254)
- AGI-5198 (MNXM819789; chebi:230488), C27H31FN4O2, charge 0, SMILES CC1=CC=CC=C1C(C(=O)NC1CCCCC1)N(C(=O)CN1C=CN=C1C)C1=CC(F)=CC=C1
EC numbers: 1.1.1.42 (isocitrate dehydrogenase (NADP(+)))

The same reaction in each source database:
- SABIO-RK 15180: IDH1 + AGI-5198 = Enzyme-inhibitor complex
